MED19 (Homo sapiens): relations recorded in Comparative Toxicogenomics Database

MED19 is affected by FR900359 [PMID 37730182]; N(alpha)-methyl-L-tryptophan [PMID 31054353]; aflatoxin B1 [PMID 27153756]; atrazine [PMID 22378314]; cadmium atom [PMID 35301059]; caffeine [PMID 35688186]; coumarin [PMID 35688186]; doxorubicin [PMID 29803840]; ethyl methanesulfonate [PMID 23649840]; formaldehyde [PMID 23649840]; methyl methanesulfonate [PMID 23649840]; testosterone [PMID 33359661]; urethane [PMID 28818685]; valproic acid [PMID 29154799].